Pathway figure: Illustration of proposed MB related proteins/pathways described in this review. (i) Conventional MB-related signaling pathways
Paper: Medulloblastoma Drugs in Development: Current Leads, Trials and Drawbacks. Jiachen Wen, et al. Eur J Med Chem. ;215:113268-113268. PMC8009859, F1
Possible Homo sapiens genes, matched automatically to the figure's text: MTOR, GSK3B, APC, CTNNB1, WEE1, PDE4D, SRC, SMO, SUFU, SP1

Caption: Components of canonical Wnt signaling pathway: FZD (frizzled), transmembrane receptor for Wnt ligand; DSH (dishevelled), transduces the Wnt signal to the cytoplasm; APC (adenomatosis polyposis coli), promotes the degradation of β-catenin; GSK3β (glycogen synthase kinase 3β), constitutively active protein kinase targeting β-catenin for degradation; Axin, component of β-catenin destruction complex; β-catenin, key mediator of canonical Wnt-signaling pathway. Components of canonical Hh-signaling pathway: Ptch (patched), transmembrane receptor for Hh ligands; Smo (smoothened), transmembrane receptor associated with Ptch and transducing Hh signal; Sufu (suppressor of fused homologue), negative regulator of Hh signaling; Gli (glioma-associated oncogene homologue), key transcription factor downstream of Hh signaling; GliA, active form of Gli that binds to DNA and serves as a transcriptional activator. (ii) Emerging proteins/pathways. Components of Sema3-Nrp signaling: Sema3 (Semaphorin 3), a member of a secreted ligand family; Nrps (neuropilins), transmembrane receptors for Sema3; PDE4D (phosphodiesterase 4D), translocating to cell membrane when recruited by Nrps; PKA (protein kinase A), cross-talk with Hh signaling through Gli. LSD1 (lysine demethylase 1), physically interacting with methylated lysines and Gfi1. HDAC (histone deacetylase) and BET (bromodomain and extraterminal domain), physically interacting with acetylated lysines. FACT (facilitates chromatin transcription), a histone chaperone to promote H2A/H2B dimer dissociation from the nucleosome and allow RNA polymerase II transcription on chromatin. PI3K (phosphoinositide 3-kinase), controlling Akt phosphorylation and activation status; Akt (protein kinase B), controlling mTOR phosphorylation and activation status; mTOR (mammalian target of rapamycin), key regulator downstream of PI3K-signaling. CDK (cyclin-dependent kinase), controlling the phosphorylation status of retinoblastoma. CK2 (casein kinase 2), involving p53 and MAPK phosphorylation status. Chk1 (checkpoint kinase 1), controlling Cdc25A phosphorylation status. ROCK (Rho-associated protein kinase), key regulator of Rho/ROCK-signaling, controlling MYPT1, MLC and LIMK1/2 phosphorylation status. Wee1, controlling Chk1/2 phosphorylation status. Src, controlling a wide range of protein phosphorylation, including PI3K. DDX3, a member of RNA helicase. PARP (poly(ADP-ribose) polymerase), interacting with single and double-strand DNA breaks. Sp1 (specific protein 1 transcription factor), binding to GC-boxes, CACCC-boxes and basic transcription elements. HMGCR (β-hydroxy β-methylglutaryl-CoA reductase), a key component of the mevalonate pathway that envolving a number of essential cellular functions. ABC (ATP-binding cassette) transporter, responsible for the translocation of multiple substrates across membranes. COX-2 (cyclooxygenases 2), envolves in tumor cells apoptosis and cell growth. DNA polymerases, catalyzes the synthesis of DNA molecules from nucleoside triphosphates. PP2A (protein phosphatase 2A), a serine/threonine phosphatase enhances anticancer immunity. mGPD (mitochondrial glycerophosphate dehydrogenase), a component of the glycerophosphate shuttle.
